Ubiquinone Q1
Homo sapiens, Comparative Toxicogenomics Database, MeSH C025203

Interactions in context:
- [NQO2 protein results in increased oxidation of 1-benzyl-1,4-dihydronicotinamide] which results in increased reduction of Ubiquinone Q1 (PMID 20399199)
- [NQO2 protein results in increased oxidation of nicotinamide-beta-riboside] which results in increased reduction of Ubiquinone Q1 (PMID 20399199)
